Equation: O-acetyl-L-homoserine + hydrogen sulfide = L-homocysteine + acetate
Participants:
- O-acetyl-L-homoserine [O-acetyl-L-homoserine zwitterion]: CHEBI:57716; formula C6H11NO4, charge 0; SMILES CC(=O)OCC[C@H]([NH3+])C(=O)[O-]
- hydrogen sulfide [hydrosulfide]: CHEBI:29919; formula HS, charge -1; SMILES [SH-]
- L-homocysteine [L-homocysteine zwitterion]: CHEBI:58199; formula C4H9NO2S, charge 0; SMILES [NH3+][C@@H](CCS)C(=O)[O-]
- acetate: CHEBI:30089; formula C2H3O2, charge -1; SMILES CC(=O)[O-]
Reaction SMILES (left to right): CC(=O)OCC[C@H]([NH3+])C(=O)[O-].[H][S-]>>[NH3+][C@@H](CCS)C(=O)[O-].CC(=O)[O-]
Status: approved, chemically balanced.

Enzymes curated in Swiss-Prot (11 proteins, 9 organisms):
- Bacillus subtilis (strain 168): metI (O31631; experimental; PMID:11832514)
- Corynebacterium glutamicum (strain ATCC 13032 / DSM 20300 / JCM 1318 / BCRC 11384 / CCUG 27702 / LMG 3730 / NBRC 12168 / NCIMB 10025 / NRRL B-2784 / 534): metY (Q79VI4; experimental; PMID:11844756, PMID:18050920)
- Leptospira meyeri: metY (P94890; experimental; PMID:12832650, PMID:9440513)
- Saccharomyces cerevisiae (strain ATCC 204508 / S288c) (Baker's yeast): MET17 (P06106; experimental; PMID:36379252, PMID:36455053); HSU1 (Q12198; experimental; PMID:36379252, PMID:36455053)
- Thermotoga maritima (strain ATCC 43589 / DSM 3109 / JCM 10099 / NBRC 100826 / MSB8): TM_0882 (Q9WZY4; physiological direction left-to-right; experimental; PMID:28640457)
- Thermus thermophilus (strain ATCC 27634 / DSM 579 / HB8): oah2 (Q5SJ58; experimental; PMID:15215603); oah1 (Q5SK88; experimental; PMID:11566369)
- Aspergillus nidulans (strain FGSC A4 / ATCC 38163 / CBS 112.46 / NRRL 194 / M139) (Emericella nidulans): cysD (P50125; by similarity)
- Kluyveromyces lactis (strain ATCC 8585 / CBS 2359 / DSM 70799 / NBRC 1267 / NRRL Y-1140 / WM37) (Yeast) (Candida sphaerica): MET17 (Q92441; by similarity)
- Schizosaccharomyces pombe (strain 972 / ATCC 24843) (Fission yeast): met17 (O13326; by similarity)

Literature: PMID:11832514, PMID:2517474, PMID:11566369

Enzyme classification: EC 2.5.1.49, O-acetylhomoserine aminocarboxypropyltransferase
Gene Ontology function: GO:0051009 O-acetylhomoserine sulfhydrylase activity
Cross-references: MetaCyc ACETYLHOMOSER-CYS-RXN; KEGG R01287
Rhea entry RHEA:27822.
